MNXR112938: methane,quinol:oxygen oxidoreductase

Reaction: Quinone (MNXM1776) + methanol (MNXM729799) + H2O (WATER) = a quinol (MNXM4100) + O2 (MNXM735438) + methane (MNXM739586)
Not balanced or not checked.
EC numbers: 1.14.18.3 (methane monooxygenase (particulate))

The same reaction in each source database:
- KEGG R09518 (methane,quinol:oxygen oxidoreductase): Methane + Hydroquinone + Oxygen <=> Methanol + Quinone + H2O
